MNXR171920: reaction in the MetaNetX namespace

Reaction: H(+) (MNXM1) + mevinic carboxylate (MNXM746661) = mevastatin (MNXM61994) + H2O (WATER)
Mass and charge balanced.
Compounds:
- H(+) (MNXM1; mnx:PROTON), H, charge 1, SMILES [H+]
- mevinic carboxylate (MNXM746661; chebi:142050), C23H35O6, charge -1, SMILES CC[C@H](C)C(=O)O[C@H]1CCC=C2C=C[C@H](C)[C@H](CC[C@@H](O)C[C@@H](O)CC(=O)[O-])[C@H]21
- mevastatin (MNXM61994; chebi:34848), C23H34O5, charge 0, SMILES CC[C@H](C)C(=O)O[C@H]1CCC=C2C=C[C@H](C)[C@H](CC[C@@H]3C[C@@H](O)CC(=O)O3)[C@H]21
- H2O (WATER; mnx:WATER), H2O, charge 0, SMILES [H]O[H]

The same reaction in each source database:
- Rhea 63044: mevastatin + H2O = mevinic carboxylate + H(+)
